A compound

[Properties]
Formula: C23H26O4
Exact mass: 366.1831
Mol weight: 366.45

This compound is 2,2-Dimethyl-3-(4-methoxyphenyl)-4-propyl-2H-1-benzopyran-7-ol acetate.
KEGG compound C15053

[Cross-references]
PubChem: 17396050
ChEBI: 79573
NIKKAJI: J2.791.774G
